Tetradecanoylphorbol Acetate (part 9 of 18)
Oryctolagus cuniculus, Comparative Toxicogenomics Database, MeSH D013755

- [Tetradecanoylphorbol Acetate co-treated with Ionomycin] results in decreased expression of KRTCAP3 mRNA (PMID 25613284)
- [Tetradecanoylphorbol Acetate co-treated with Ionomycin] results in increased expression of KSR2 mRNA (PMID 25613284)
- [Tetradecanoylphorbol Acetate co-treated with Ionomycin] results in increased expression of KTN1 mRNA (PMID 25613284)
- [Tetradecanoylphorbol Acetate co-treated with Ionomycin] results in increased expression of KYAT3 mRNA (PMID 25613284)
- [Tetradecanoylphorbol Acetate co-treated with Ionomycin] results in decreased expression of KYNU mRNA (PMID 25613284)
- [Tetradecanoylphorbol Acetate co-treated with Ionomycin] results in increased expression of L2HGDH mRNA (PMID 25613284)
- [Tetradecanoylphorbol Acetate co-treated with Ionomycin] results in decreased expression of LACC1 mRNA (PMID 25613284)
- [Tetradecanoylphorbol Acetate co-treated with Ionomycin] results in decreased expression of LACTB mRNA (PMID 25613284)
- [Tetradecanoylphorbol Acetate co-treated with Ionomycin] results in decreased expression of LAD1 mRNA (PMID 25613284)
- [Tetradecanoylphorbol Acetate co-treated with Ionomycin] results in increased expression of LAG3 mRNA (PMID 25613284)
- [Tetradecanoylphorbol Acetate co-treated with Ionomycin] results in decreased expression of LAMB1 mRNA (PMID 25613284)
- [Tetradecanoylphorbol Acetate co-treated with Ionomycin] results in decreased expression of LAMB2 mRNA (PMID 25613284)
- [Tetradecanoylphorbol Acetate co-treated with Ionomycin] results in decreased expression of LAMB3 mRNA (PMID 25613284)
- [Tetradecanoylphorbol Acetate co-treated with Ionomycin] results in decreased expression of LAMP1 mRNA (PMID 25613284)
- [Tetradecanoylphorbol Acetate co-treated with Ionomycin] results in decreased expression of LAMP2 mRNA (PMID 25613284)
- [Tetradecanoylphorbol Acetate co-treated with Ionomycin] results in decreased expression of LAMP3 mRNA (PMID 25613284)
- [Tetradecanoylphorbol Acetate co-treated with Ionomycin] results in decreased expression of LAMTOR1 mRNA (PMID 25613284)
- [Tetradecanoylphorbol Acetate co-treated with Ionomycin] results in decreased expression of LAMTOR3 mRNA (PMID 25613284)
- [Tetradecanoylphorbol Acetate co-treated with Ionomycin] results in decreased expression of LAMTOR5 mRNA (PMID 25613284)
- [Tetradecanoylphorbol Acetate co-treated with Ionomycin] results in increased expression of LANCL1 mRNA (PMID 25613284)
- [Tetradecanoylphorbol Acetate co-treated with Ionomycin] results in increased expression of LANCL2 mRNA (PMID 25613284)
- [Tetradecanoylphorbol Acetate co-treated with Ionomycin] results in increased expression of LAP3 mRNA (PMID 25613284)
- [Tetradecanoylphorbol Acetate co-treated with Ionomycin] results in decreased expression of LAPTM4B mRNA (PMID 25613284)
- [Tetradecanoylphorbol Acetate co-treated with Ionomycin] results in decreased expression of LAPTM5 mRNA (PMID 25613284)
- [Tetradecanoylphorbol Acetate co-treated with Ionomycin] results in increased expression of LARP1 mRNA (PMID 25613284)
- [Tetradecanoylphorbol Acetate co-treated with Ionomycin] results in increased expression of LARP1B mRNA (PMID 25613284)
- [Tetradecanoylphorbol Acetate co-treated with Ionomycin] results in increased expression of LAS1L mRNA (PMID 25613284)
- [Tetradecanoylphorbol Acetate co-treated with Ionomycin] results in decreased expression of LASP1 mRNA (PMID 25613284)
- [Tetradecanoylphorbol Acetate co-treated with Ionomycin] results in decreased expression of LAT mRNA (PMID 25613284)
- [Tetradecanoylphorbol Acetate co-treated with Ionomycin] results in decreased expression of LAX1 mRNA (PMID 25613284)
- [Tetradecanoylphorbol Acetate co-treated with Ionomycin] results in increased expression of LBH mRNA (PMID 25613284)
- [Tetradecanoylphorbol Acetate co-treated with Ionomycin] results in decreased expression of LBR mRNA (PMID 25613284)
- [Tetradecanoylphorbol Acetate co-treated with Ionomycin] results in increased expression of LCLAT1 mRNA (PMID 25613284)
- [Tetradecanoylphorbol Acetate co-treated with Ionomycin] results in increased expression of LCORL mRNA (PMID 25613284)
- [Tetradecanoylphorbol Acetate co-treated with Ionomycin] results in decreased expression of LCP1 mRNA (PMID 25613284)
- [Tetradecanoylphorbol Acetate co-treated with Ionomycin] results in decreased expression of LCP2 mRNA (PMID 25613284)
- [Tetradecanoylphorbol Acetate co-treated with Ionomycin] results in decreased expression of LDB1 mRNA (PMID 25613284)
- [Tetradecanoylphorbol Acetate co-treated with Ionomycin] results in increased expression of LDHA mRNA (PMID 25613284)
- [Tetradecanoylphorbol Acetate co-treated with Ionomycin] results in increased expression of LDLR mRNA (PMID 25613284)
- [Tetradecanoylphorbol Acetate co-treated with Ionomycin] results in decreased expression of LDLRAD3 mRNA (PMID 25613284)
- [Tetradecanoylphorbol Acetate co-treated with Ionomycin] results in decreased expression of LDLRAD4 mRNA (PMID 25613284)
- [Tetradecanoylphorbol Acetate co-treated with Ionomycin] results in decreased expression of LDLRAP1 mRNA (PMID 25613284)
- [Tetradecanoylphorbol Acetate co-treated with Ionomycin] results in increased expression of LEPROTL1 mRNA (PMID 25613284)
- [Tetradecanoylphorbol Acetate co-treated with Ionomycin] results in decreased expression of LFNG mRNA (PMID 25613284)
- [Tetradecanoylphorbol Acetate co-treated with Ionomycin] results in decreased expression of LGALS1 mRNA (PMID 25613284)
- [Tetradecanoylphorbol Acetate co-treated with Ionomycin] results in decreased expression of LGALS3 mRNA (PMID 25613284)
- [Tetradecanoylphorbol Acetate co-treated with Ionomycin] results in decreased expression of LGALS3BP mRNA (PMID 25613284)
- [Tetradecanoylphorbol Acetate co-treated with Ionomycin] results in decreased expression of LGALS4 mRNA (PMID 25613284)
- [Tetradecanoylphorbol Acetate co-treated with Ionomycin] results in decreased expression of LGALS8 mRNA (PMID 25613284)
- [Tetradecanoylphorbol Acetate co-treated with Ionomycin] results in decreased expression of LGALSL mRNA (PMID 25613284)
- [Tetradecanoylphorbol Acetate co-treated with Ionomycin] results in decreased expression of LGMN mRNA (PMID 25613284)
- [Tetradecanoylphorbol Acetate co-treated with Ionomycin] results in decreased expression of LHFPL6 mRNA (PMID 25613284)
- [Tetradecanoylphorbol Acetate co-treated with Ionomycin] results in increased expression of LIAS mRNA (PMID 25613284)
- [Tetradecanoylphorbol Acetate co-treated with Ionomycin] results in increased expression of LIF mRNA (PMID 25613284)
- [Tetradecanoylphorbol Acetate co-treated with Ionomycin] results in increased expression of LIG1 mRNA (PMID 25613284)
- [Tetradecanoylphorbol Acetate co-treated with Ionomycin] results in increased expression of LIM2 mRNA (PMID 25613284)
- [Tetradecanoylphorbol Acetate co-treated with Ionomycin] results in decreased expression of LIMA1 mRNA (PMID 25613284)
- [Tetradecanoylphorbol Acetate co-treated with Ionomycin] results in decreased expression of LIMCH1 mRNA (PMID 25613284)
- [Tetradecanoylphorbol Acetate co-treated with Ionomycin] results in decreased expression of LIMD2 mRNA (PMID 25613284)
- [Tetradecanoylphorbol Acetate co-treated with Ionomycin] results in decreased expression of LIMK2 mRNA (PMID 25613284)
- [Tetradecanoylphorbol Acetate co-treated with Ionomycin] results in decreased expression of LIMS1 mRNA (PMID 25613284)
- [Tetradecanoylphorbol Acetate co-treated with Ionomycin] results in decreased expression of LIN37 mRNA (PMID 25613284)
- [Tetradecanoylphorbol Acetate co-treated with Ionomycin] results in increased expression of LIN7C mRNA (PMID 25613284)
- [Tetradecanoylphorbol Acetate co-treated with Ionomycin] results in decreased expression of LIPA mRNA (PMID 25613284)
- [Tetradecanoylphorbol Acetate co-treated with Ionomycin] results in increased expression of LIPT1 mRNA (PMID 25613284)
- [Tetradecanoylphorbol Acetate co-treated with Ionomycin] results in decreased expression of LITAF mRNA (PMID 25613284)
- [Tetradecanoylphorbol Acetate co-treated with Ionomycin] results in increased expression of LLPH mRNA (PMID 25613284)
- [Tetradecanoylphorbol Acetate co-treated with Ionomycin] results in increased expression of LMAN1 mRNA (PMID 25613284)
- [Tetradecanoylphorbol Acetate co-treated with Ionomycin] results in increased expression of LMAN1L mRNA (PMID 25613284)
- [Tetradecanoylphorbol Acetate co-treated with Ionomycin] results in decreased expression of LMBRD1 mRNA (PMID 25613284)
- [Tetradecanoylphorbol Acetate co-treated with Ionomycin] results in decreased expression of LMBRD2 mRNA (PMID 25613284)
- [Tetradecanoylphorbol Acetate co-treated with Ionomycin] affects the expression of LMNB1 mRNA (PMID 25613284)
- [Tetradecanoylphorbol Acetate co-treated with Ionomycin] results in decreased expression of LNPEP mRNA (PMID 25613284)
- [Tetradecanoylphorbol Acetate co-treated with Ionomycin] results in increased expression of LONRF1 mRNA (PMID 25613284)
- [Tetradecanoylphorbol Acetate co-treated with Ionomycin] affects the expression of LONRF3 mRNA (PMID 25613284)
- [Tetradecanoylphorbol Acetate co-treated with Ionomycin] results in decreased expression of LPAR2 mRNA (PMID 25613284)
- [Tetradecanoylphorbol Acetate co-treated with Ionomycin] results in decreased expression of LPAR6 mRNA (PMID 25613284)
- [Tetradecanoylphorbol Acetate co-treated with Ionomycin] results in decreased expression of LPCAT2 mRNA (PMID 25613284)
- [Tetradecanoylphorbol Acetate co-treated with Ionomycin] results in decreased expression of LPCAT3 mRNA (PMID 25613284)
- [Tetradecanoylphorbol Acetate co-treated with Ionomycin] results in decreased expression of LPL mRNA (PMID 25613284)
- [Tetradecanoylphorbol Acetate co-treated with Ionomycin] results in decreased expression of LPXN mRNA (PMID 25613284)
- [Tetradecanoylphorbol Acetate co-treated with Ionomycin] results in decreased expression of LRAT mRNA (PMID 25613284)
- [Tetradecanoylphorbol Acetate co-treated with Ionomycin] results in decreased expression of LRCH4 mRNA (PMID 25613284)
- [Tetradecanoylphorbol Acetate co-treated with Ionomycin] results in decreased expression of LRIG2 mRNA (PMID 25613284)
- [Tetradecanoylphorbol Acetate co-treated with Ionomycin] results in decreased expression of LRIG3 mRNA (PMID 25613284)
- [Tetradecanoylphorbol Acetate co-treated with Ionomycin] results in decreased expression of LRP1 mRNA (PMID 25613284)
- [Tetradecanoylphorbol Acetate co-treated with Ionomycin] results in decreased expression of LRP10 mRNA (PMID 25613284)
- [Tetradecanoylphorbol Acetate co-treated with Ionomycin] results in increased expression of LRP12 mRNA (PMID 25613284)
- [Tetradecanoylphorbol Acetate co-treated with Ionomycin] results in increased expression of LRP3 mRNA (PMID 25613284)
- [Tetradecanoylphorbol Acetate co-treated with Ionomycin] results in decreased expression of LRP6 mRNA (PMID 25613284)
- [Tetradecanoylphorbol Acetate co-treated with Ionomycin] results in increased expression of LRPPRC mRNA (PMID 25613284)
- [Tetradecanoylphorbol Acetate co-treated with Ionomycin] results in increased expression of LRR1 mRNA (PMID 25613284)
- [Tetradecanoylphorbol Acetate co-treated with Ionomycin] results in decreased expression of LRRC10 mRNA (PMID 25613284)
- [Tetradecanoylphorbol Acetate co-treated with Ionomycin] results in decreased expression of LRRC2 mRNA (PMID 25613284)
- [Tetradecanoylphorbol Acetate co-treated with Ionomycin] results in increased expression of LRRC28 mRNA (PMID 25613284)
- [Tetradecanoylphorbol Acetate co-treated with Ionomycin] results in decreased expression of LRRC29 mRNA (PMID 25613284)
- [Tetradecanoylphorbol Acetate co-treated with Ionomycin] results in increased expression of LRRC40 mRNA (PMID 25613284)
- [Tetradecanoylphorbol Acetate co-treated with Ionomycin] results in decreased expression of LRRC51 mRNA (PMID 25613284)
- [Tetradecanoylphorbol Acetate co-treated with Ionomycin] results in increased expression of LRRC58 mRNA (PMID 25613284)
- [Tetradecanoylphorbol Acetate co-treated with Ionomycin] results in decreased expression of LRRC61 mRNA (PMID 25613284)
- [Tetradecanoylphorbol Acetate co-treated with Ionomycin] results in increased expression of LRRC7 mRNA (PMID 25613284)
- [Tetradecanoylphorbol Acetate co-treated with Ionomycin] results in increased expression of LRRC73 mRNA (PMID 25613284)
- [Tetradecanoylphorbol Acetate co-treated with Ionomycin] results in decreased expression of LRRC8D mRNA (PMID 25613284)
- [Tetradecanoylphorbol Acetate co-treated with Ionomycin] results in increased expression of LRRCC1 mRNA (PMID 25613284)
- [Tetradecanoylphorbol Acetate co-treated with Ionomycin] results in decreased expression of LRRK1 mRNA (PMID 25613284)
- [Tetradecanoylphorbol Acetate co-treated with Ionomycin] results in decreased expression of LRRK2 mRNA (PMID 25613284)
- [Tetradecanoylphorbol Acetate co-treated with Ionomycin] results in increased expression of LRWD1 mRNA (PMID 25613284)
- [Tetradecanoylphorbol Acetate co-treated with Ionomycin] results in increased expression of LSMEM2 mRNA (PMID 25613284)
- [Tetradecanoylphorbol Acetate co-treated with Ionomycin] results in increased expression of LTA4H mRNA (PMID 25613284)
- [Tetradecanoylphorbol Acetate co-treated with Ionomycin] results in decreased expression of LTB mRNA (PMID 25613284)
- [Tetradecanoylphorbol Acetate co-treated with Ionomycin] results in decreased expression of LTBR mRNA (PMID 25613284)
- [Tetradecanoylphorbol Acetate co-treated with Ionomycin] results in decreased expression of LTF mRNA (PMID 25613284)
- [Tetradecanoylphorbol Acetate co-treated with Ionomycin] results in decreased expression of LTK mRNA (PMID 25613284)
- [Tetradecanoylphorbol Acetate co-treated with Ionomycin] results in increased expression of LTV1 mRNA (PMID 25613284)
- [Tetradecanoylphorbol Acetate co-treated with Ionomycin] results in increased expression of LUC7L mRNA (PMID 25613284)
- [Tetradecanoylphorbol Acetate co-treated with Ionomycin] results in decreased expression of LY96 mRNA (PMID 25613284)
- [Tetradecanoylphorbol Acetate co-treated with Ionomycin] results in increased expression of LYAR mRNA (PMID 25613284)
- [Tetradecanoylphorbol Acetate co-treated with Ionomycin] results in decreased expression of LYN mRNA (PMID 25613284)
- [Tetradecanoylphorbol Acetate co-treated with Ionomycin] results in increased expression of LYPD1 mRNA (PMID 25613284)
- [Tetradecanoylphorbol Acetate co-treated with Ionomycin] affects the expression of LYRM7 mRNA (PMID 25613284)
- [Tetradecanoylphorbol Acetate co-treated with Ionomycin] affects the expression of LYSET mRNA (PMID 25613284)
- [Tetradecanoylphorbol Acetate co-treated with Ionomycin] affects the expression of LYST mRNA (PMID 25613284)
- [Tetradecanoylphorbol Acetate co-treated with Ionomycin] results in increased expression of LZIC mRNA (PMID 25613284)
- [Tetradecanoylphorbol Acetate co-treated with Ionomycin] results in decreased expression of LZTR1 mRNA (PMID 25613284)
- [Tetradecanoylphorbol Acetate co-treated with Ionomycin] affects the expression of M6PR mRNA (PMID 25613284)
- [Tetradecanoylphorbol Acetate co-treated with Ionomycin] results in decreased expression of MACC1 mRNA (PMID 25613284)
- [Tetradecanoylphorbol Acetate co-treated with Ionomycin] results in decreased expression of MACF1 mRNA (PMID 25613284)
- [Tetradecanoylphorbol Acetate co-treated with Ionomycin] results in decreased expression of MACO1 mRNA (PMID 25613284)
- [Tetradecanoylphorbol Acetate co-treated with Ionomycin] affects the expression of MAD2L1 mRNA (PMID 25613284)
- [Tetradecanoylphorbol Acetate co-treated with Ionomycin] results in increased expression of MAD2L2 mRNA (PMID 25613284)
- [Tetradecanoylphorbol Acetate co-treated with Ionomycin] results in decreased expression of MADD mRNA (PMID 25613284)
- [Tetradecanoylphorbol Acetate co-treated with Ionomycin] results in decreased expression of MAG mRNA (PMID 25613284)
- [Tetradecanoylphorbol Acetate co-treated with Ionomycin] results in increased expression of MAGOH mRNA (PMID 25613284)
- [Tetradecanoylphorbol Acetate co-treated with Ionomycin] results in increased expression of MAGOHB mRNA (PMID 25613284)
- [Tetradecanoylphorbol Acetate co-treated with Ionomycin] results in increased expression of MAK16 mRNA (PMID 25613284)
- [Tetradecanoylphorbol Acetate co-treated with Ionomycin] results in increased expression of MAL mRNA (PMID 25613284)
- [Tetradecanoylphorbol Acetate co-treated with Ionomycin] results in increased expression of MALSU1 mRNA (PMID 25613284)
- [Tetradecanoylphorbol Acetate co-treated with Ionomycin] results in decreased expression of MALT1 mRNA (PMID 25613284)
- [Tetradecanoylphorbol Acetate co-treated with Ionomycin] results in decreased expression of MAML1 mRNA (PMID 25613284)
- [Tetradecanoylphorbol Acetate co-treated with Ionomycin] results in decreased expression of MAML2 mRNA (PMID 25613284)
- [Tetradecanoylphorbol Acetate co-treated with Ionomycin] results in increased expression of MAN1A1 mRNA (PMID 25613284)
- [Tetradecanoylphorbol Acetate co-treated with Ionomycin] results in decreased expression of MAN1C1 mRNA (PMID 25613284)
- [Tetradecanoylphorbol Acetate co-treated with Ionomycin] affects the expression of MAN2A1 mRNA (PMID 25613284)
- [Tetradecanoylphorbol Acetate co-treated with Ionomycin] results in decreased expression of MANBA mRNA (PMID 25613284)
- [Tetradecanoylphorbol Acetate co-treated with Ionomycin] results in increased expression of MANF mRNA (PMID 25613284)
- [Tetradecanoylphorbol Acetate co-treated with Ionomycin] results in increased expression of MAP2K1 mRNA (PMID 25613284)
- [Tetradecanoylphorbol Acetate co-treated with Ionomycin] results in increased expression of MAP2K3 mRNA (PMID 25613284)
- [Tetradecanoylphorbol Acetate co-treated with Ionomycin] results in increased expression of MAP2K4 mRNA (PMID 25613284)
- [Tetradecanoylphorbol Acetate co-treated with Ionomycin] results in decreased expression of MAP2K5 mRNA (PMID 25613284)
- [Tetradecanoylphorbol Acetate co-treated with Ionomycin] results in decreased expression of MAP3K1 mRNA (PMID 25613284)
- [Tetradecanoylphorbol Acetate co-treated with Ionomycin] results in increased expression of MAP3K10 mRNA (PMID 25613284)
- [Tetradecanoylphorbol Acetate co-treated with Ionomycin] results in increased expression of MAP3K12 mRNA (PMID 25613284)
- [Tetradecanoylphorbol Acetate co-treated with Ionomycin] results in decreased expression of MAP3K14 mRNA (PMID 25613284)
- [Tetradecanoylphorbol Acetate co-treated with Ionomycin] affects the expression of MAP3K2 mRNA (PMID 25613284)
- [Tetradecanoylphorbol Acetate co-treated with Ionomycin] results in decreased expression of MAP3K3 mRNA (PMID 25613284)
- [Tetradecanoylphorbol Acetate co-treated with Ionomycin] results in decreased expression of MAP3K5 mRNA (PMID 25613284)
- [Tetradecanoylphorbol Acetate co-treated with Ionomycin] results in decreased expression of MAP3K8 mRNA (PMID 25613284)
- [Tetradecanoylphorbol Acetate co-treated with Ionomycin] results in decreased expression of MAP4K1 mRNA (PMID 25613284)
- [Tetradecanoylphorbol Acetate co-treated with Ionomycin] affects the expression of MAP4K4 mRNA (PMID 25613284)
- [Tetradecanoylphorbol Acetate co-treated with Ionomycin] results in increased expression of MAP4K5 mRNA (PMID 25613284)
- [Tetradecanoylphorbol Acetate co-treated with Ionomycin] results in increased expression of MAP7D3 mRNA (PMID 25613284)
- [Tetradecanoylphorbol Acetate co-treated with Ionomycin] results in increased expression of MAPK12 mRNA (PMID 25613284)
- [Tetradecanoylphorbol Acetate co-treated with Ionomycin] results in increased expression of MAPK1IP1L mRNA (PMID 25613284)
- [Tetradecanoylphorbol Acetate co-treated with Ionomycin] results in increased expression of MAPK6 mRNA (PMID 25613284)
- [Tetradecanoylphorbol Acetate co-treated with Ionomycin] results in increased expression of MAPK8 mRNA (PMID 25613284)
- [Tetradecanoylphorbol Acetate co-treated with Ionomycin] results in increased expression of MAPK8IP1 mRNA (PMID 25613284)
- [Tetradecanoylphorbol Acetate co-treated with Ionomycin] results in decreased expression of MAPK9 mRNA (PMID 25613284)
- [Tetradecanoylphorbol Acetate co-treated with Ionomycin] results in decreased expression of MAPKAPK2 mRNA (PMID 25613284)
- [Tetradecanoylphorbol Acetate co-treated with Ionomycin] results in increased expression of MAPKAPK3 mRNA (PMID 25613284)
- [Tetradecanoylphorbol Acetate co-treated with Ionomycin] results in increased expression of MAPKAPK5 mRNA (PMID 25613284)
- [Tetradecanoylphorbol Acetate co-treated with Ionomycin] results in increased expression of MAPRE1 mRNA (PMID 25613284)
- [Tetradecanoylphorbol Acetate co-treated with Ionomycin] results in increased expression of MAPRE2 mRNA (PMID 25613284)
- [Tetradecanoylphorbol Acetate co-treated with Ionomycin] affects the expression of MAPT mRNA (PMID 25613284)
- [Tetradecanoylphorbol Acetate co-treated with Ionomycin] results in decreased expression of MARCHF1 mRNA (PMID 25613284)
- [Tetradecanoylphorbol Acetate co-treated with Ionomycin] results in decreased expression of MARCHF2 mRNA (PMID 25613284)
- [Tetradecanoylphorbol Acetate co-treated with Ionomycin] results in decreased expression of MARCHF3 mRNA (PMID 25613284)
- [Tetradecanoylphorbol Acetate co-treated with Ionomycin] affects the expression of MARCHF5 mRNA (PMID 25613284)
- [Tetradecanoylphorbol Acetate co-treated with Ionomycin] results in decreased expression of MARCHF6 mRNA (PMID 25613284)
- [Tetradecanoylphorbol Acetate co-treated with Ionomycin] results in decreased expression of MARCHF8 mRNA (PMID 25613284)
- [Tetradecanoylphorbol Acetate co-treated with Ionomycin] affects the expression of MARCHF9 mRNA (PMID 25613284)
- [Tetradecanoylphorbol Acetate co-treated with Ionomycin] results in decreased expression of MARCKS mRNA (PMID 25613284)
- [Tetradecanoylphorbol Acetate co-treated with Ionomycin] results in decreased expression of MARCO mRNA (PMID 25613284)
- [Tetradecanoylphorbol Acetate co-treated with Ionomycin] results in decreased expression of MARF1 mRNA (PMID 25613284)
- [Tetradecanoylphorbol Acetate co-treated with Ionomycin] results in decreased expression of MARK2 mRNA (PMID 25613284)
- [Tetradecanoylphorbol Acetate co-treated with Ionomycin] results in increased expression of MARS1 mRNA (PMID 25613284)
- [Tetradecanoylphorbol Acetate co-treated with Ionomycin] results in decreased expression of MAST1 mRNA (PMID 25613284)
- [Tetradecanoylphorbol Acetate co-treated with Ionomycin] results in increased expression of MASTL mRNA (PMID 25613284)
- [Tetradecanoylphorbol Acetate co-treated with Ionomycin] results in increased expression of MAT2A mRNA (PMID 25613284)
- [Tetradecanoylphorbol Acetate co-treated with Ionomycin] results in decreased expression of MAT2B mRNA (PMID 25613284)
- [Tetradecanoylphorbol Acetate co-treated with Ionomycin] results in decreased expression of MAVS mRNA (PMID 25613284)
- [Tetradecanoylphorbol Acetate co-treated with Ionomycin] results in decreased expression of MBD1 mRNA (PMID 25613284)
- [Tetradecanoylphorbol Acetate co-treated with Ionomycin] results in decreased expression of MBD4 mRNA (PMID 25613284)
- [Tetradecanoylphorbol Acetate co-treated with Ionomycin] results in decreased expression of MBD6 mRNA (PMID 25613284)
- [Tetradecanoylphorbol Acetate co-treated with Ionomycin] affects the expression of MBNL2 mRNA (PMID 25613284)
- [Tetradecanoylphorbol Acetate co-treated with Ionomycin] results in decreased expression of MBNL3 mRNA (PMID 25613284)
- [Tetradecanoylphorbol Acetate co-treated with Ionomycin] results in decreased expression of MBOAT1 mRNA (PMID 25613284)
- [Tetradecanoylphorbol Acetate co-treated with Ionomycin] results in decreased expression of MBTD1 mRNA (PMID 25613284)
- [Tetradecanoylphorbol Acetate co-treated with Ionomycin] affects the expression of MCCC1 mRNA (PMID 25613284)
- [Tetradecanoylphorbol Acetate co-treated with Ionomycin] results in decreased expression of MCEE mRNA (PMID 25613284)
- [Tetradecanoylphorbol Acetate co-treated with Ionomycin] results in increased expression of MCEMP1 mRNA (PMID 25613284)
- [Tetradecanoylphorbol Acetate co-treated with Ionomycin] results in increased expression of MCL1 mRNA (PMID 25613284)
- [Tetradecanoylphorbol Acetate co-treated with Ionomycin] results in increased expression of MCM10 mRNA (PMID 25613284)
- [Tetradecanoylphorbol Acetate co-treated with Ionomycin] results in increased expression of MCM3 mRNA (PMID 25613284)
- [Tetradecanoylphorbol Acetate co-treated with Ionomycin] results in increased expression of MCM4 mRNA (PMID 25613284)
- [Tetradecanoylphorbol Acetate co-treated with Ionomycin] results in increased expression of MCM5 mRNA (PMID 25613284)
- [Tetradecanoylphorbol Acetate co-treated with Ionomycin] results in increased expression of MCM6 mRNA (PMID 25613284)
- [Tetradecanoylphorbol Acetate co-treated with Ionomycin] results in increased expression of MCM7 mRNA (PMID 25613284)
- [Tetradecanoylphorbol Acetate co-treated with Ionomycin] results in increased expression of MCM8 mRNA (PMID 25613284)
- [Tetradecanoylphorbol Acetate co-treated with Ionomycin] results in decreased expression of MCOLN1 mRNA (PMID 25613284)
- [Tetradecanoylphorbol Acetate co-treated with Ionomycin] results in decreased expression of MCOLN2 mRNA (PMID 25613284)
- [Tetradecanoylphorbol Acetate co-treated with Ionomycin] results in decreased expression of MCTP2 mRNA (PMID 25613284)
- [Tetradecanoylphorbol Acetate co-treated with Ionomycin] results in decreased expression of MCUB mRNA (PMID 25613284)
- [Tetradecanoylphorbol Acetate co-treated with Ionomycin] results in increased expression of MCUR1 mRNA (PMID 25613284)
- [Tetradecanoylphorbol Acetate co-treated with Ionomycin] results in decreased expression of MDC1 mRNA (PMID 25613284)
- [Tetradecanoylphorbol Acetate co-treated with Ionomycin] results in increased expression of MDFIC mRNA (PMID 25613284)
- [Tetradecanoylphorbol Acetate co-treated with Ionomycin] results in increased expression of MDH1 mRNA (PMID 25613284)
- [Tetradecanoylphorbol Acetate co-treated with Ionomycin] results in increased expression of MDH2 mRNA (PMID 25613284)
- [Tetradecanoylphorbol Acetate co-treated with Ionomycin] results in decreased expression of ME1 mRNA (PMID 25613284)
- [Tetradecanoylphorbol Acetate co-treated with Ionomycin] results in decreased expression of MEA1 mRNA (PMID 25613284)
- [Tetradecanoylphorbol Acetate co-treated with Ionomycin] results in decreased expression of MECP2 mRNA (PMID 25613284)
- [Tetradecanoylphorbol Acetate co-treated with Ionomycin] results in increased expression of MED1 mRNA (PMID 25613284)
- [Tetradecanoylphorbol Acetate co-treated with Ionomycin] results in increased expression of MED10 mRNA (PMID 25613284)
- [Tetradecanoylphorbol Acetate co-treated with Ionomycin] results in decreased expression of MED12 mRNA (PMID 25613284)
- [Tetradecanoylphorbol Acetate co-treated with Ionomycin] results in decreased expression of MED13L mRNA (PMID 25613284)
- [Tetradecanoylphorbol Acetate co-treated with Ionomycin] results in increased expression of MED17 mRNA (PMID 25613284)
- [Tetradecanoylphorbol Acetate co-treated with Ionomycin] results in increased expression of MED18 mRNA (PMID 25613284)
- [Tetradecanoylphorbol Acetate co-treated with Ionomycin] results in increased expression of MED27 mRNA (PMID 25613284)
- [Tetradecanoylphorbol Acetate co-treated with Ionomycin] results in decreased expression of MED29 mRNA (PMID 25613284)
- [Tetradecanoylphorbol Acetate co-treated with Ionomycin] results in increased expression of MED30 mRNA (PMID 25613284)
- [Tetradecanoylphorbol Acetate co-treated with Ionomycin] results in increased expression of MED6 mRNA (PMID 25613284)
- [Tetradecanoylphorbol Acetate co-treated with Ionomycin] results in decreased expression of MED7 mRNA (PMID 25613284)
- [Tetradecanoylphorbol Acetate co-treated with Ionomycin] results in increased expression of MEDAG mRNA (PMID 25613284)
- [Tetradecanoylphorbol Acetate co-treated with Ionomycin] results in decreased expression of MEF2A mRNA (PMID 25613284)
- [Tetradecanoylphorbol Acetate co-treated with Ionomycin] results in increased expression of MEF2C mRNA (PMID 25613284)
- [Tetradecanoylphorbol Acetate co-treated with Ionomycin] results in decreased expression of MEFV mRNA (PMID 25613284)
- [Tetradecanoylphorbol Acetate co-treated with Ionomycin] results in decreased expression of MEGF9 mRNA (PMID 25613284)
- [Tetradecanoylphorbol Acetate co-treated with Ionomycin] results in decreased expression of MEIS3 mRNA (PMID 25613284)
- [Tetradecanoylphorbol Acetate co-treated with Ionomycin] affects the expression of MELK mRNA (PMID 25613284)
- [Tetradecanoylphorbol Acetate co-treated with Ionomycin] results in decreased expression of MEN1 mRNA (PMID 25613284)
- [Tetradecanoylphorbol Acetate co-treated with Ionomycin] results in increased expression of MESD mRNA (PMID 25613284)
- [Tetradecanoylphorbol Acetate co-treated with Ionomycin] results in increased expression of METAP1 mRNA (PMID 25613284)
- [Tetradecanoylphorbol Acetate co-treated with Ionomycin] results in increased expression of METAP2 mRNA (PMID 25613284)
- [Tetradecanoylphorbol Acetate co-treated with Ionomycin] results in increased expression of METRNL mRNA (PMID 25613284)
- [Tetradecanoylphorbol Acetate co-treated with Ionomycin] results in increased expression of METTL1 mRNA (PMID 25613284)
- [Tetradecanoylphorbol Acetate co-treated with Ionomycin] results in increased expression of METTL13 mRNA (PMID 25613284)
- [Tetradecanoylphorbol Acetate co-treated with Ionomycin] results in increased expression of METTL16 mRNA (PMID 25613284)
- [Tetradecanoylphorbol Acetate co-treated with Ionomycin] results in decreased expression of METTL18 mRNA (PMID 25613284)
